Automatic matches of the figure's words to Homo sapiens gene names (unchecked): PARP9, PARP10, CASP1, CASP2, CASP3, PARP8, CASP5, TNKS2, CASP6, CASP4, APAF1, BCL2, TNKS, CASP7, CASP14, PARP14, PARP16, PARP6, PARP11, PARP12, CASP10, BID, CASP8, CASP9, PARP4, PARP15, TIPARP, CASP12, PARP1, PARP2, PARP3

Caption: . Diagrammatic illustration for the mechanism by which t-BHP induces apoptosis in RAW264.7 macrophages.
Paper: tert-Butylhydroperoxide induces apoptosis in RAW264.7 macrophages via a mitochondria-mediated signaling pathway. Lu Han, et al. Toxicol Res (Camb). 2018 Sep 1;7(5):970-976. PMC6116714, Scheme 1
Pathway figure: tert-Butylhydroperoxide induces apoptosis in RAW264.7 macrophages via a mitochondria-mediated signaling pathway
